Tnnc1 (MGI:MGI:98779)
Organism: Mus musculus
Type: Gene Ontology causal activity model

Annotated activities:
- Tnnc1 acts causally upstream of or within transition between fast and slow fiber [direct assay: PMID 18978355]